Reaction: (2E,6Z,9Z,12Z)-hexadecatetraenoyl-CoA + FADH2 = (6Z,9Z,12Z)-hexadecatrienoyl-CoA (C16:3) + FAD
Not balanced or not checked.

The same reaction in each source database:
- BiGG: Flavin adenine dinucleotide reduced + (2E,6Z,9Z,12Z)-hexadecatetraenoyl-CoA = Flavin adenine dinucleotide oxidized + (6Z,9Z,12Z)-hexadecatrienoyl-CoA (C16:3)

Names: Acyl-CoA dehydrogenase (16:3(6Z,9Z,12Z))

Source identifiers: BiGG ACOADH163_6Z9Z12Z_m
MetaNetX MNXR154344
